PRODH (Homo sapiens): relations recorded in HumanCyc
These relations were computed from reaction records, so a cited paper may support only one of the underlying steps.

PRODH catalyses a step that follows the step catalysed by PYCR1 [PMID 1730675, 11280728, 16600630, 22333530]; PYCR2 [PMID 2722838, 11280728, 22333530]; PYCR3 [PMID 11280728, 22333530]; SLC36A1 [PMID 11280728, 12809675, 22333530]; SLC6A7 [PMID 11280728, 22333530].
PRODH catalyses a step that precedes the step catalysed by PYCR1 [PMID 1730675, 9514741, 10192398, 11280728, 15662599, 16600630 and 5 more]; PYCR2 [PMID 2722838, 9514741, 11280728, 15662599, 16730026, 19648921 and 3 more]; PYCR3 [PMID 11280728, 22333530].